CACNA1E: pathway-derived functional interactions
Reactome functional interaction network. Organism: Homo sapiens.

- CACNA1E is acted on by [catalysis] GNG10, GNG12, GNG13, GNG2, GNG3, GNG4, GNG5, GNG7, GNG8, GNGT1, GNGT2.
- CACNA1E is functionally linked, without direction, to [same complex] CACNA2D2, CACNG4.